4-amino-4-deoxy-alpha-L-arabinose undecaprenyl phosphate biosynthesis in Pseudomonas aeruginosa (strain LESB58)

Class: Glycolipid biosynthesis

Sub-pathway: 4-amino-4-deoxy-alpha-L-arabinose undecaprenyl phosphate from UDP-4-deoxy-4-formamido-beta-L-arabinose and undecaprenyl phosphate
Step 1 of 2: Undecaprenyl-phosphate 4-deoxy-4-formamido-L-arabinose transferase, gene arnC (PLES_14801), UniProt B7VBN3, EC 2.4.2.53
  UDP-4-deoxy-4-formamido-beta-L-arabinose + di-trans,octa-cis-undecaprenyl phosphate = 4-deoxy-4-formamido-alpha-L-arabinopyranosyl di-trans,octa-cis-undecaprenyl phosphate + UDP [RHEA:27722]
  Location: Cell inner membrane; Multi-pass membrane protein
  Function: Catalyzes the transfer of 4-deoxy-4-formamido-L-arabinose from UDP to undecaprenyl phosphate. The modified arabinose is attached to lipid A and is required for resistance to polymyxin and cationic antimicrobial peptides.
  Evidence for the pathway: by sequence model
Step 2 of 2: Probable 4-deoxy-4-formamido-L-arabinose-phosphoundecaprenol deformylase ArnD, gene arnD (PLES_14781), UniProt B7VBN1, EC 3.5.1.n3
  4-deoxy-4-formamido-alpha-L-arabinopyranosyl di-trans,octa-cis-undecaprenyl phosphate + H2O = 4-amino-4-deoxy-alpha-L-arabinopyranosyl di-trans,octa-cis-undecaprenyl phosphate + formate [RHEA:27734]
  Function: Catalyzes the deformylation of 4-deoxy-4-formamido-L-arabinose-phosphoundecaprenol to 4-amino-4-deoxy-L-arabinose-phosphoundecaprenol. The modified arabinose is attached to lipid A and is required for resistance to polymyxin and cationic antimicrobial peptides.
  Evidence for the pathway: by sequence model
